Mecamylamine
Mus musculus, Comparative Toxicogenomics Database, MeSH D008464

Interactions in context:
- Mecamylamine inhibits the reaction [Nicotine results in increased expression of ACSL6 protein] (PMID 22205969)
- Mecamylamine inhibits the reaction [Nicotine results in increased expression of CDKN1A mRNA] (PMID 32473187)
- Mecamylamine inhibits the reaction [Nicotine results in increased expression of CDKN1A protein] (PMID 32473187)
- Mecamylamine inhibits the reaction [Nicotine results in increased expression of CDKN2A mRNA] (PMID 32473187)
- Mecamylamine inhibits the reaction [Nicotine results in increased expression of CDKN2A protein] (PMID 32473187)
- Mecamylamine binds to and results in decreased activity of [CHRNA3 protein binds to CHRNB4 protein] (PMID 20100906)
- Mecamylamine inhibits the reaction [Tacrine results in increased expression of CHRNA4 protein] (PMID 8930989)
- CHRNB2 protein results in increased susceptibility to Mecamylamine (PMID 21905669)
- Mecamylamine inhibits the reaction [Tacrine results in increased expression of CHRNB2 protein] (PMID 8930989)
- [Cyclophosphamide co-treated with Mecamylamine] results in increased expression of CTSD mRNA (PMID 18433785)
- Mecamylamine inhibits the reaction [Nicotine results in increased expression of HINT1 protein] (PMID 20514075)
- [Cyclophosphamide co-treated with Mecamylamine] results in increased expression of LCN2 mRNA (PMID 18433785)
- Mecamylamine inhibits the reaction [desnitroimidacloprid results in increased phosphorylation of MAPK1 protein] (PMID 12460746)
- Mecamylamine inhibits the reaction [desnitroimidacloprid results in increased phosphorylation of MAPK3 protein] (PMID 12460746)
- Mecamylamine inhibits the reaction [Kainic Acid results in increased expression of SERPINE1 mRNA] (PMID 15850565)

Effects on cell and tissue processes:
- Mecamylamine affects cellular response to nicotine, in Ileum, Myenteric Plexus, Neurons (PMID 27068812)
- Mecamylamine inhibits the reaction [Nicotine results in increased cellular senescence], in Insulin-Secreting Cells, Cell Line, Tumor (PMID 32473187)
- Mecamylamine inhibits the reaction [Nicotine results in increased excitatory postsynaptic potential], in Amygdala, Neurons (PMID 18272879)
- Mecamylamine inhibits the reaction [Nicotine results in increased leukocyte tethering or rolling], in Brain, Cerebral Veins (PMID 9413272)
- Mecamylamine affects the reaction [Nicotine affects regulation of nervous system process], in Brain (PMID 17184927)
- Mecamylamine inhibits the reaction [Nicotine results in increased transepithelial transport], in Trachea, Epithelium (PMID 21852683)
- Mecamylamine inhibits the reaction [[Nicotine results in increased transepithelial transport] which results in increased transport of Chlorides], in Trachea, Epithelium (PMID 21852683)
- Mecamylamine inhibits the reaction [[Nicotine results in increased transepithelial transport] which results in increased transport of Potassium], in Trachea, Epithelium (PMID 21852683)
